A drug group

Class:
- Cardiovascular agent
- DG03055  Vinca alkaloid, vasodilator

This drug group is Vincamine.
KEGG drug group DG00286

Members:
- D08677  Vincamine (INN)
- D08678  Vincamine hydrochloride

Comment:
- ATC code: C04AX07
